Pathway figure: Gene dysregulation is restored in the Parkinson’s disease MPTP neurotoxic mice model upon treatment of the therapeutic drug CuII(atsm)
Paper: Gene dysregulation is restored in the Parkinson’s disease MPTP neurotoxic mice model upon treatment of the therapeutic drug CuII(atsm). Lesley Cheng, et al. Sci Rep. 2016;6:22398. PMC4772163, Figure 5
Possible Homo sapiens genes, matched automatically to the figure's text: RAMP3, OXT, SPHK1, DDC, SHANK3, MAPK13, MYLK, MEF2C

Caption: Extracellular matrix (ECM) genes include Col27a1, Lama1, Thbs3 and Spp1. Compounds and genes are represented by circles (nodes). Genes identified in the data are coloured according to the degree of fold change; up-regulated (red) and down-regulated (blue). Genes displaying a green border recovered upon CuII(atsm) treatment. Compounds and genes which associate with gene interests are coloured as grey and connected with black solid edges. Pathways are represented by squares. Solid and dash arrows indicate direct and indirect reaction respectively.
